Reaction catalysed:
- an N-acyl-D-amino acid + H2O = a D-alpha-amino acid + a carboxylate
Rhea reactions: an N-acyl-D-amino acid + H2O = a D-alpha-amino acid + a carboxylate (RHEA:18309)
Cofactors recorded on its proteins: Zn(2+) (1)

Swiss-Prot proteins (1 in 1 organisms):
- Alcaligenes xylosoxydans xylosoxydans (Achromobacter xylosoxidans): dan (P72349)

This is EC 3.5.1.81, N-acyl-D-amino-acid deacylase.
Other names: D-aminoacylase
Class: Hydrolases (EC 3.-.-.-) > Acting on carbon-nitrogen bonds, other than peptide bonds (EC 3.5.-.-) > In linear amides (EC 3.5.1.-)
Comments:
- Has a wide specificity; hydrolyzes N-acyl derivative of neutral D-amino acids.
- Used in separating D- and L-amino acids.
